DDI1 (Homo sapiens): relations recorded in Comparative Toxicogenomics Database
This database curates links between chemicals and genes. Its gene-to-gene pairs are inferred by rule, often only because both genes are linked to the same chemical, so the cited papers may not show a direct effect.

DDI1 is affected by CGP 52608 [PMID 28238834]; aflatoxin B1 [PMID 27153756]; bisphenol A [PMID 31601247].
DDI1 is in a complex with RORA.